MNXR113247: prenylcycteine methylesterase

Reaction: Protein C-terminal S-farnesyl-L-cysteine (MNXM726293) + methanol (MNXM729799) = Protein C-terminal S-farnesyl-L-cysteine methyl ester (MNXM739084) + H2O (WATER)
Mass and charge balanced.
Compounds:
- Protein C-terminal S-farnesyl-L-cysteine (MNXM726293; keggC:C04506), C22H35N3O4S*2, charge 0, SMILES [*][C@H](N)C(=O)N[C@@H]([*])C(=O)N[C@@H](CSC/C=C(\C)CC/C=C(\C)CCC=C(C)C)C(=O)O
- methanol (MNXM729799; chebi:17790), CH4O, charge 0, SMILES [H]OC([H])([H])[H]
- Protein C-terminal S-farnesyl-L-cysteine methyl ester (MNXM739084; keggC:C04748), C23H37N3O4S*2, charge 0, SMILES [*][C@H](N)C(=O)N[C@@H]([*])C(=O)N[C@@H](CSC/C=C(\C)CC/C=C(\C)CCC=C(C)C)C(=O)OC
- H2O (WATER; mnx:WATER), H2O, charge 0, SMILES [H]O[H]
EC numbers: 3.1.1.-

The same reaction in each source database:
- KEGG R09846 (prenylcycteine methylesterase): Protein C-terminal S-farnesyl-L-cysteine + Methanol <=> Protein C-terminal S-farnesyl-L-cysteine methyl ester + H2O
